Compound: Metaflumizone
KEGG compound C18523

[Properties]
  Formula: C24H16F6N4O2
  Exact mass: 506.1177
  Mol weight: 506.3999

[Classification]
  Pesticides > Pesticides > Insecticides > Others
  Animal drugs in Japan > 99  Agents for not mainly purpose of therapeutic > 993  Insecticides and insect-repellents > 9939  Other insecticides and insect repellents

[Cross-references]
  CAS: 139968-49-3
  PubChem: 124489197
  ChEBI: 81803
